Azathioprine Action Pathway
Source: PathBank, through Pathway Commons. Organism: Homo sapiens.
The pairs below are inferred automatically from reactions and complexes. Any citations are for those, not for the pair itself.

Network:
- ADCY2 changes the state of PRKAR1A, PRKAR1B, PRKAR2A, PRKAR2B [PMID 1677768, 2001286, 2114169, 3104109, 6328915, 7589461 and 23 more].
- GNAS changes the state of PRKAR1A, PRKAR1B [PMID 1677768, 2001286, 2114169, 3104109, 6328915, 7589461 and 26 more]; PRKAR2A, PRKAR2B [PMID 1677768, 2001286, 2114169, 3104109, 6328915, 7589461 and 23 more].
- ADA catalyses a step that precedes the step catalysed by AMPD1, GMPS, NT5C2; GMPR [PMID 6947796, 12381379]; PNP [PMID 114517, 1384322, 2104852, 3029074, 3182793, 6087295 and 7 more].
- Each of ADCY2, GNAS catalyses a step that precedes the step catalysed by PDE4D [PMID 1677768, 2001286, 2114169, 3104109, 6328915, 7589461 and 28 more].
- ADSL catalyses a step that precedes the step catalysed by ADSS1, ADSS2, APRT, PAICS, PRPS1L1; AK1 [PMID 1302001, 2004782, 16973378]; AMPD1 [PMID 1302001, 1400401, 1429593, 2004782, 2345176, 8366112 and 3 more]; ATIC [PMID 1302001, 2004782, 8366112, 8567683, 9378707, 10958654 and 5 more].
- ADSS1 catalyses a step that precedes the step catalysed by ADSL [PMID 1592113, 8366112, 10958654, 15786719, 16973378]; AMPD1, ATIC, GMPR, HPRT1, IMPDH1, NT5C2, PAICS.
- ADSS2 catalyses a step that precedes the step catalysed by ADSL [PMID 1302001, 1592113, 2004782, 2004783, 8366112, 10958654 and 2 more]; AMPD1, ATIC, GMPR, HPRT1, IMPDH1, NT5C2, PAICS.
- AK1 catalyses a step that precedes the step catalysed by GUK1, NME6; NT5C2 [PMID 11133996].
- AMPD1 catalyses a step that precedes the step catalysed by ADA, ADSL, AK1, APRT, GMPR, GMPS, HPRT1, PRPS1L1; ADSS1 [PMID 1429593, 1592113, 9857047, 15786719]; ADSS2 [PMID 1400401, 1429593, 1592113, 2004783, 2345176, 9857047 and 1 more]; ATIC [PMID 1400401, 2345176, 9378707, 11948179, 14966129]; IMPDH1 [PMID 1400401, 1429593, 2345176, 2902093, 7763314, 7903306 and 2 more]; NT5C2 [PMID 1383219, 1400401, 1429593, 2159925, 2345176, 2549385 and 7 more].
- APRT catalyses a step that precedes the step catalysed by ADSL, ATIC, GDA, GMPR, GUK1, HPRT1, PNP, PPAT, PRPS1L1; AK1 [PMID 7056730, 14674717, 15196008]; AMPD1 [PMID 457664, 1400401, 1429593, 2345176, 7056730, 9857047 and 3 more]; NT5C2 [PMID 7056730, 11133996, 14674717, 15196008].
- ATIC catalyses a step that precedes the step catalysed by ADSL, AMPD1, APRT, GART, HPRT1; ADSS1 [PMID 1592113, 8567683, 11096114, 11948179, 15786719, 18388293]; ADSS2 [PMID 1592113, 2004783, 8567683, 9378707, 11096114, 11948179 and 3 more]; GMPR [PMID 11948179]; IMPDH1 [PMID 2902093, 7763314, 7903306, 8567683, 9378707, 11096114 and 4 more]; NT5C2 [PMID 1383219, 2159925, 2549385, 2848805, 8567683, 9378707 and 9 more].
- ENTPD8 catalyses a step that precedes the step catalysed by ADSS1, ADSS2, AMPD1, ATIC, GMPR, HPRT1, IMPDH1, NT5C2.
- GART catalyses a step that precedes the step catalysed by ATIC; PFAS [PMID 2147474, 8110788, 11381136, 12450384, 18388293].
- GDA catalyses a step that precedes the step catalysed by ADA, AMPD1, GMPS, HPRT1; GMPR [PMID 2372926, 3966794, 10075721, 20023034]; PNP [PMID 6087295, 9305963, 10075721].
- GMPR catalyses a step that precedes the step catalysed by ADA, AMPD1, APRT, GMPS, HPRT1; ADSS1 [PMID 218932, 1592113, 12009299, 15786719, 16359702]; ADSS2 [PMID 218932, 1592113, 8188226, 12009299, 15786719, 16359702]; ATIC [PMID 8188226, 9378707, 11948179, 12009299, 14966129]; GUK1 [PMID 8663313]; IMPDH1 [PMID 218932, 7903306, 8188226, 12009299, 16359702, 16464785]; NT5C2 [PMID 218932, 1383219, 2159925, 2549385, 2848805, 8188226 and 7 more].
- GMPS catalyses a step that precedes the step catalysed by ADSL, APRT, HPRT1, PPAT, PRPS1L1, TPMT; AK1 [PMID 8089153]; AMPD1 [PMID 1400401, 1429593, 2345176, 7706277, 8089153, 9857047 and 1 more]; GMPR [PMID 218932, 7706277, 8089153, 8188226, 12009299, 16359702]; GUK1 [PMID 197968, 211390, 8089153, 8663313, 17277075, 23816837]; NT5C2 [PMID 8089153, 8450671, 10766785, 11133996].
- Each of GUCY1A2, GUCY1B1 catalyses a step that precedes the step catalysed by PDE10A [PMID 1352257, 1356371, 7601467, 7761400, 7777544, 7954658 and 31 more].
- GUK1 catalyses a step that precedes the step catalysed by APRT, HPRT1; GMPR [PMID 8188226, 12009299]; NME6 [PMID 8663313]; NT5C2 [PMID 8450671, 10899995].
- HPRT1 catalyses a step that precedes the step catalysed by ADSS1 [PMID 6093778, 9132023, 15786719]; ADSS2 [PMID 1592113, 2004783, 3008106, 6093778, 6853490, 9132023]; AMPD1, APRT, GDA, GMPS, PNP, PPAT, PRPS1L1; ATIC [PMID 3008106, 6853490, 9378707, 11948179, 14966129]; GMPR [PMID 3008106, 6093778, 6853490, 8188226, 9132023, 12009299]; GUK1 [PMID 3008106, 6853490, 8663313, 9132023]; IMPDH1 [PMID 942489, 2902093, 3008106, 5767308, 6093778, 6853490 and 3 more]; NT5C2 [PMID 3008106, 6093778, 6853490, 8450671, 9132023, 10766785 and 1 more]; TPMT [PMID 657528, 5767308, 7682415, 9132023, 23811272].
- IMPDH1 catalyses a step that precedes the step catalysed by GMPS [PMID 942489, 2902093, 7706277, 7763314, 7903306, 8089153 and 2 more]; HPRT1; NT5C2 [PMID 2848805, 2902093, 7763314, 15699053, 16464785].
- ITPA catalyses a step that precedes the step catalysed by ADSS1, ADSS2 [PMID 1592113, 11278832, 15786719, 20081199]; AMPD1, APRT, GMPR, GUK1, HPRT1; ATIC [PMID 9378707, 11278832, 11948179, 14966129]; IMPDH1 [PMID 7903306, 11278832, 16464785, 20081199]; NT5C2 [PMID 1383219, 2159925, 2549385, 2848805, 11133996, 11278832 and 8 more].
- NME6 catalyses a step that precedes the step catalysed by ADCY2, AK1, GNAS, GUK1, PRPS1L1; ENTPD8 [PMID 31912, 237878, 1968061, 3511062, 4380255, 8981046 and 3 more]; GUCY1A2, GUCY1B1 [PMID 1352257, 7601467, 7761400, 7777544, 7954658, 8838319 and 8 more]; ITPA [PMID 7050910, 10727395, 11278832].
- NT5C2 catalyses a step that precedes the step catalysed by ADA [PMID 280136, 2159925, 6947796, 8450671, 11133996, 12381379 and 2 more]; AK1, GUK1; PNP [PMID 114517, 2159925, 2737800, 2848805, 6087295, 8450671 and 8 more].
- NUDT2 catalyses a step that precedes the step catalysed by APRT, GMPR, HPRT1; GUK1 [PMID 8663313]; NT5C2 [PMID 7767787, 9479504, 10766785, 11133996].
- NUDT5 catalyses a step that precedes the step catalysed by ADSL, APRT; AK1 [PMID 10567213, 10722730, 12717453]; AMPD1 [PMID 1400401, 1429593, 2345176, 9857047, 10567213, 10722730 and 5 more]; PRPS1L1 [PMID 4328836, 17052728, 18462755, 21389046, 25692488, 27257257].
- PAICS catalyses a step that precedes the step catalysed by ADSL [PMID 1302001, 2004782, 2183217, 2253271, 8366112, 10958654 and 3 more]; ADSS1; ADSS2 [PMID 1592113].
- PDE10A catalyses a step that precedes the step catalysed by APRT, HPRT1; GMPR [PMID 218932, 8188226, 8557689, 8786098, 8884271, 9210593 and 16 more]; GUK1 [PMID 8663313, 8786098, 8884271, 9210593, 9419816, 9624146 and 11 more]; NT5C2 [PMID 8450671, 8786098, 8884271, 9210593, 9419816, 9624146 and 21 more].
- PDE4D catalyses a step that precedes the step catalysed by ADSL, APRT, PRPS1L1; AK1 [PMID 8884271, 9210593, 9419816, 10725373, 10872825, 10906126 and 13 more]; AMPD1 [PMID 1400401, 1429593, 2345176, 8562305, 8884271, 9102399 and 26 more].
- PFAS catalyses a step that precedes the step catalysed by PPAT.
- PNP catalyses a step that precedes the step catalysed by ADA [PMID 6087295, 9305963, 12381379, 15016824]; APRT [PMID 6087295, 9305963, 14674717, 15196008]; GDA [PMID 114517, 2104852, 2372926, 3029074, 3966794, 6087295 and 5 more]; HPRT1 [PMID 114517, 3008106, 6087295, 6093778, 6853490, 9132023 and 3 more]; NT5C2.
- PPAT catalyses a step that precedes the step catalysed by APRT, GMPS, HPRT1, PFAS, PRPS1L1; GART [PMID 762062, 2147474, 2183217, 4348202, 4726295, 8106516 and 3 more].
- PRPS1L1 catalyses a step that precedes the step catalysed by ADCY2, ADSL, AK1, GNAS; AMPD1 [PMID 1429593, 4328836, 9857047]; APRT [PMID 457664, 865583, 1746557, 3343350, 4328836, 7056730 and 3 more]; HPRT1 [PMID 1282899, 2738157, 4328836, 5767308, 6093778, 6300847 and 3 more]; PPAT [PMID 762062, 4328836, 4348202, 4726295, 8106516, 8380692 and 1 more].
- TPMT catalyses a step that precedes the step catalysed by ADK.
- 5'-Phosphoribosyl-N-formylglycinamide is consumed under control of PFAS.
- water is consumed under control of ATAD1, ENTPD8; ENTPD5 [PMID 8955160, 9676430]; ITPA [PMID 10727395].
- Each of S-adenosyl-L-methionine, 6-Thioguanosine monophosphate is consumed under control of TPMT.
- ATP is consumed under control of ADCY2 [PMID 7814360, 12834807, 14734786]; ATAD1, GNAS, NME6, PRPS1L1.
- Each of glycine, N(1)-(5-phospho-D-ribosyl)glycinamide, 2-formamido-N(1)-(5-phospho-D-ribosyl)acetamidine is consumed under control of GART.
- 10-formyltetrahydrofolic acid is consumed under control of ATIC, GART.
- 5'-xanthylic acid is consumed under control of GMPS, HPRT1, NT5C2.
- P(1),P(4)-bis(5'-guanosyl) tetraphosphate is consumed under control of NUDT2 [PMID 7487923, 15596429].
- N(6)-(1,2-dicarboxyethyl)-AMP is consumed under control of ADSL, ADSS1, ADSS2.
- GTP is consumed under control of ENTPD8, GUCY1A2, ITPA, NME6; GUCY1B1 [PMID 22171090].
- L-glutamic acid is consumed under control of PPAT.
- adenosine 5'-monophosphate is consumed under control of ADSL, AK1, APRT, ENTPD5, PRPS1L1; AMPD1 [PMID 1400401, 2345176].
- ITP is consumed under control of ENTPD8, ITPA, NME6.
- ammonia is consumed under control of ADA, AMPD1, GMPR, GMPS.
- dADP is consumed under control of AK1, ENTPD5, NME6, RRM1, RRM2.
- 2'-deoxyguanosine 5'-monophosphate is consumed under control of DGUOK, GUK1, NT5C2.
- guanine is consumed under control of APRT; GDA [PMID 2372926, 3966794, 10075721, 19470646]; HPRT1 [PMID 1282899, 2738157, 3008106, 6300847, 6853490, 9132023 and 2 more]; PNP [PMID 6087295, 9305963].
- dATP is consumed under control of NME6.
- Each of alpha-D-ribose 1-phosphate, 2-deoxy-D-ribofuranose 1-phosphate is consumed under control of PNP.
- adenosine is consumed under control of ADA [PMID 2166947, 2783588, 3182793, 6947796, 12381379, 15016824 and 2 more]; PNP [PMID 6087295, 9305963].
- adenine is consumed under control of APRT [PMID 457664, 865583, 1746557, 3343350, 7056730, 7915931 and 4 more]; PNP [PMID 6087295, 9305963].
- guanosine is consumed under control of PNP [PMID 114517, 1384322, 2104852, 3029074, 6087295, 6771276 and 1 more].
- ADP is consumed under control of ENTPD5 [PMID 8955160, 9676430]; GUK1, NME6.
- ADP-D-ribose is consumed under control of NUDT5.
- L-aspartic acid is consumed under control of ADSS1, ADSS2, PAICS.
- 5-O-phosphono-alpha-D-ribofuranosyl diphosphate is consumed under control of APRT, HPRT1, PPAT, PRPS1L1.
- Thioxanthine monophosphate is consumed under control of GMPS.
- 2'-deoxyguanosine is consumed under control of DGUOK [PMID 2845866, 6295492, 8692979, 11427893]; NT5C2; PNP [PMID 1384322, 2104852, 3029074, 6087295, 6771276, 9305963 and 1 more].
- IMP is consumed under control of ADSS1, ADSS2, AMPD1, ATIC, GMPR, HPRT1, IMPDH1, NT5C2.
- 2'-deoxyadenosine is consumed under control of ADA [PMID 2166947, 2783588, 3182793, 6947796, 12381379, 15016824]; NT5C2; PNP [PMID 6087295, 9305963].
- guanosine 5'-monophosphate is consumed under control of APRT, GMPR, GUK1, HPRT1, NT5C2.
- hypoxanthine is consumed under control of HPRT1 [PMID 1282899, 2738157, 3008106, 6093778, 6300847, 6853490 and 3 more]; PNP [PMID 6087295, 9305963, 14706628]; XDH [PMID 2610112, 7929072, 8670112, 17301077, 18538891, 18538892 and 1 more].
- 3',5'-cyclic AMP is consumed under control of PDE4D.
- GDP is consumed under control of ENTPD5, GUK1, NME6.
- inosine is consumed under control of PNP [PMID 114517, 1384322, 2104852, 3029074, 6087295, 6771276 and 2 more].
- 9H-xanthine is consumed under control of HPRT1; PNP [PMID 6087295, 9305963]; XDH [PMID 6094556, 8670112, 12637268, 17301077, 23203137].
- 2'-deoxyadenosine 5'-monophosphate is consumed under control of AK1, NT5C2.
- IDP is consumed under control of ENTPD8, NME6.
- fumaric acid is consumed under control of ADSL.
- L-glutamine is consumed under control of GMPS, PFAS; PPAT [PMID 8106516, 8380692, 9108165].
- xanthosine is consumed under control of PNP [PMID 6087295, 9305963, 12180982].
- SAICAR is consumed under control of ADSL, PAICS.
- phosphate(3-) is consumed under control of ENTPD5.
- Each of 5-formamido-1-(5-phospho-D-ribosyl)imidazole-4-carboxamide, 5,6,7,8-tetrahydrofolic acid is consumed under control of ATIC.
- AICA ribonucleotide is consumed under control of ADSL, APRT, ATIC.
- 5-aminoimidazole-4-carboxamide is consumed under control of APRT.
- purine-6-thiol is consumed under control of AOX1, HPRT1, XDH; TPMT [PMID 8316220, 8561894, 9177237, 10331075, 13981612, 15788214 and 3 more].
- 9-(5-phosphoribofuranosyl)-6-mercaptopurine is consumed under control of IMPDH1, TPMT.
- 2',3'-cyclic GMP is consumed under control of PDE10A.
- Each of 5-amino-1-(5-phospho-D-ribosyl)imidazole-4-carboxylic acid, 5-amino-1-(5-phospho-D-ribosyl)imidazole is consumed under control of PAICS.
- dGDP is consumed under control of GUK1, NME6, RRM1, RRM2.
- 2'-deoxyinosine is consumed under control of ADA; PNP [PMID 1384322, 2104852, 3029074, 6087295, 6771276, 9305963 and 2 more].
- 5-phospho-beta-D-ribosylamine is consumed under control of GART, PPAT.
- Each of 6-methylthioinosine, 6-Methylthiopurine 5'-monophosphate ribonucleotide is consumed under control of ADK.
- D-ribofuranose 5-phosphate is consumed under control of PRPS1L1.
- 5'-Phosphoribosyl-N-formylglycinamide is used to produce 2-formamido-N(1)-(5-phospho-D-ribosyl)acetamidine, L-glutamic acid.
- water is used to produce adenosine 5'-monophosphate [PMID 8955160, 9676430]; ADP, GDP, guanosine 5'-monophosphate, phosphate(3-), phosphoric acid.
- S-adenosyl-L-methionine is used to produce S-adenosyl-L-homocysteine [PMID 1528988, 1594447, 1847521, 1965190, 2001229, 2403362 and 29 more]; 6-Methylthiopurine 5'-monophosphate ribonucleotide, 6-methylthioinosine, 6-methylthiopurine.
- ATP is used to produce 5-O-phosphono-alpha-D-ribofuranosyl diphosphate, ADP, GTP, adenosine 5'-monophosphate, diphosphate(4-), phosphoric acid; 3',5'-cyclic AMP [PMID 6285339, 7814360, 12724328, 12834807, 14734786, 15521361].
- glycine is used to produce N(1)-(5-phospho-D-ribosyl)glycinamide.
- 10-formyltetrahydrofolic acid is used to produce 5'-Phosphoribosyl-N-formylglycinamide, 5,6,7,8-tetrahydrofolic acid, 5-formamido-1-(5-phospho-D-ribosyl)imidazole-4-carboxamide.
- 5'-xanthylic acid is used to produce 5-O-phosphono-alpha-D-ribofuranosyl diphosphate, 9H-xanthine, adenosine 5'-monophosphate, guanosine 5'-monophosphate, xanthosine.
- Each of P(1),P(4)-bis(5'-guanosyl) tetraphosphate, 2',3'-cyclic GMP is used to produce guanosine 5'-monophosphate.
- N(6)-(1,2-dicarboxyethyl)-AMP is used to produce IMP, L-aspartic acid, adenosine 5'-monophosphate, fumaric acid.
- GTP is used to produce 2',3'-cyclic GMP, ATP, guanosine 5'-monophosphate, phosphate(3-); GDP [PMID 8774883, 11604548, 15780592, 17097148, 17604717, 18466115 and 2 more].
- L-glutamic acid is used to produce 5-O-phosphono-alpha-D-ribofuranosyl diphosphate, L-glutamine.
- adenosine 5'-monophosphate is used to produce 5-O-phosphono-alpha-D-ribofuranosyl diphosphate, ATP, D-ribofuranose 5-phosphate, IMP, N(6)-(1,2-dicarboxyethyl)-AMP, ammonia, water; adenine [PMID 692402, 6778226]; ADP [PMID 195572, 8843353, 9434148, 11485571].
- ITP is used to produce ATP, IDP, IMP.
- ammonia is used to produce 2'-deoxyadenosine, adenosine 5'-monophosphate, guanosine 5'-monophosphate.
- dADP is used to produce 2'-deoxyadenosine 5'-monophosphate, ATP, dATP.
- 2'-deoxyguanosine 5'-monophosphate is used to produce 2'-deoxyguanosine, ATP, dGDP.
- guanine is used to produce ammonia, guanosine 5'-monophosphate; 2'-deoxyguanosine, guanosine [PMID 2104852, 3029074, 6087295, 6771276, 9305963]; 9H-xanthine [PMID 10075721, 19470646].
- dATP is used to produce ATP, dADP.
- alpha-D-ribose 1-phosphate is used to produce adenosine, guanosine, inosine, xanthosine.
- adenosine is used to produce ammonia [PMID 15926889, 20147294]; alpha-D-ribose 1-phosphate; adenine [PMID 6087295, 9305963]; inosine [PMID 3182793, 12381379, 15016824, 15926889, 20147294].
- adenine is used to produce adenosine 5'-monophosphate [PMID 692402, 6778226, 14674717, 15196008]; 2'-deoxyadenosine, adenosine [PMID 6087295, 9305963].
- guanosine is used to produce guanine [PMID 2104852, 3029074, 6087295, 6771276, 9305963]; alpha-D-ribose 1-phosphate.
- ADP is used to produce ATP, guanosine 5'-monophosphate; adenosine 5'-monophosphate [PMID 195572, 8843353, 8955160, 9434148, 9676430, 11278936 and 1 more].
- ADP-D-ribose is used to produce D-ribofuranose 5-phosphate, adenosine 5'-monophosphate.
- Each of L-aspartic acid, fumaric acid is used to produce N(6)-(1,2-dicarboxyethyl)-AMP, SAICAR.
- 5-O-phosphono-alpha-D-ribofuranosyl diphosphate is used to produce 5'-xanthylic acid, 5-phospho-beta-D-ribosylamine, 9-(5-phosphoribofuranosyl)-6-mercaptopurine, AICA ribonucleotide, ATP, D-ribofuranose 5-phosphate, IMP, L-glutamic acid, adenosine 5'-monophosphate, guanosine 5'-monophosphate.
- Thioxanthine monophosphate is used to produce 6-Thioguanosine monophosphate, adenosine 5'-monophosphate.
- 2'-deoxyguanosine is used to produce 2'-deoxyguanosine 5'-monophosphate, 2-deoxy-D-ribofuranose 1-phosphate; guanine [PMID 2104852, 3029074, 6087295, 6771276, 9305963].
- IMP is used to produce 5'-xanthylic acid, 5-O-phosphono-alpha-D-ribofuranosyl diphosphate, 5-formamido-1-(5-phospho-D-ribosyl)imidazole-4-carboxamide, N(6)-(1,2-dicarboxyethyl)-AMP, adenosine 5'-monophosphate, guanosine 5'-monophosphate, hypoxanthine, inosine.
- 2'-deoxyadenosine is used to produce 2'-deoxyadenosine 5'-monophosphate, 2-deoxy-D-ribofuranose 1-phosphate, ammonia; adenine [PMID 6087295, 9305963]; 2'-deoxyinosine [PMID 3182793, 12381379, 15016824].
- guanosine 5'-monophosphate is used to produce 5-O-phosphono-alpha-D-ribofuranosyl diphosphate, ADP, GDP, IMP, ammonia, guanine, guanosine.
- hypoxanthine is used to produce hydrogen peroxide [PMID 1643670, 3010873, 8343533, 8670112, 11993848, 17301077 and 3 more]; IMP; 2'-deoxyinosine, inosine [PMID 2104852, 3029074, 6087295, 6771276, 9305963, 14706628]; 9H-xanthine [PMID 1643670, 2713424, 3010873, 8248161, 8343533, 8670112 and 5 more].
- 3',5'-cyclic AMP is used to produce adenosine 5'-monophosphate.
- GDP is used to produce ADP, ATP, guanosine 5'-monophosphate; GTP [PMID 9853756, 11752597, 17084085].
- inosine is used to produce alpha-D-ribose 1-phosphate; hypoxanthine [PMID 2104852, 3029074, 6087295, 6771276, 9305963, 14706628].
- 9H-xanthine is used to produce 5'-xanthylic acid; 7,9-dihydro-1H-purine-2,6,8(3H)-trione [PMID 1643670, 8343533, 8670112, 11246119, 12632927, 12637268 and 5 more]; xanthosine [PMID 6087295, 9305963].
- 2'-deoxyadenosine 5'-monophosphate is used to produce 2'-deoxyadenosine, dADP.
- IDP is used to produce IMP, ITP.
- L-glutamine is used to produce 2-formamido-N(1)-(5-phospho-D-ribosyl)acetamidine, 5-phospho-beta-D-ribosylamine, 6-Thioguanosine monophosphate, L-glutamic acid; adenosine 5'-monophosphate [PMID 911815, 1874447, 1998498, 2176490, 2564390, 2785919 and 25 more].
- xanthosine is used to produce alpha-D-ribose 1-phosphate; 9H-xanthine [PMID 6087295, 9305963].
- SAICAR is used to produce 5-amino-1-(5-phospho-D-ribosyl)imidazole-4-carboxylic acid, AICA ribonucleotide, ATP, L-aspartic acid, fumaric acid.
- N(1)-(5-phospho-D-ribosyl)glycinamide is used to produce 5'-Phosphoribosyl-N-formylglycinamide, 5,6,7,8-tetrahydrofolic acid.
- phosphate(3-) is used to produce dATP.
- 5-formamido-1-(5-phospho-D-ribosyl)imidazole-4-carboxamide is used to produce 10-formyltetrahydrofolic acid, AICA ribonucleotide, IMP.
- AICA ribonucleotide is used to produce 5,6,7,8-tetrahydrofolic acid, 5-O-phosphono-alpha-D-ribofuranosyl diphosphate, 5-aminoimidazole-4-carboxamide, 5-formamido-1-(5-phospho-D-ribosyl)imidazole-4-carboxamide, SAICAR.
- 2-formamido-N(1)-(5-phospho-D-ribosyl)acetamidine is used to produce 5-amino-1-(5-phospho-D-ribosyl)imidazole.
- 5-aminoimidazole-4-carboxamide is used to produce AICA ribonucleotide.
- 5,6,7,8-tetrahydrofolic acid is used to produce 10-formyltetrahydrofolic acid, AICA ribonucleotide.
- purine-6-thiol is used to produce 6-Thiourate, 8-Hydroxythioguanine, 9-(5-phosphoribofuranosyl)-6-mercaptopurine, S-adenosyl-L-homocysteine; 6-methylthiopurine [PMID 10331075, 13981612, 15788214, 16267626, 24734162].
- 9-(5-phosphoribofuranosyl)-6-mercaptopurine is used to produce 6-Methylthiopurine 5'-monophosphate ribonucleotide, S-adenosyl-L-homocysteine, Thioxanthine monophosphate.
- 5-amino-1-(5-phospho-D-ribosyl)imidazole-4-carboxylic acid is used to produce 5-amino-1-(5-phospho-D-ribosyl)imidazole, SAICAR.
- 2-deoxy-D-ribofuranose 1-phosphate is used to produce 2'-deoxyadenosine, 2'-deoxyguanosine, 2'-deoxyinosine.
- 5-amino-1-(5-phospho-D-ribosyl)imidazole is used to produce 5-amino-1-(5-phospho-D-ribosyl)imidazole-4-carboxylic acid.
- dGDP is used to produce 2'-deoxyguanosine 5'-monophosphate, ATP, dGTP.
- 2'-deoxyinosine is used to produce 2'-deoxyadenosine, 2-deoxy-D-ribofuranose 1-phosphate; hypoxanthine [PMID 2104852, 3029074, 6087295, 6771276, 9305963, 14706628].
- azathioprine is used to produce 1-Methyl-4-nitroimidazole, purine-6-thiol.
- 5-phospho-beta-D-ribosylamine is used to produce 5-O-phosphono-alpha-D-ribofuranosyl diphosphate, L-glutamine, N(1)-(5-phospho-D-ribosyl)glycinamide.
- 6-methylthioinosine is used to produce 6-Methylthiopurine 5'-monophosphate ribonucleotide, ATP.
- D-ribofuranose 5-phosphate is used to produce 5-O-phosphono-alpha-D-ribofuranosyl diphosphate, adenosine 5'-monophosphate.
- 6-Methylthiopurine 5'-monophosphate ribonucleotide is used to produce 6-methylthioinosine.
- 6-Thioguanosine monophosphate is used to produce S-adenosyl-L-homocysteine.
- ADA controls production of 2'-deoxyadenosine, ammonia; inosine [PMID 3182793, 6947796, 12381379, 15016824, 16221767]; 2'-deoxyinosine [PMID 3182793, 6947796, 12381379, 15016824].
- ADCY2 controls production of 3',5'-cyclic AMP [PMID 7814360, 12834807, 14734786]; diphosphate(4-).
- ADK controls production of 6-Methylthiopurine 5'-monophosphate ribonucleotide, 6-methylthioinosine.
- ADSL controls production of AICA ribonucleotide, N(6)-(1,2-dicarboxyethyl)-AMP, SAICAR, fumaric acid; adenosine 5'-monophosphate [PMID 1302001, 2004782].
- Each of ADSS1, ADSS2 controls production of IMP, L-aspartic acid, N(6)-(1,2-dicarboxyethyl)-AMP.
- AK1 controls production of 2'-deoxyadenosine 5'-monophosphate, ADP, dADP.
- AMPD1 controls production of IMP, adenosine 5'-monophosphate, ammonia.
- AOX1 controls production of 8-Hydroxythioguanine.
- APRT controls production of adenosine 5'-monophosphate [PMID 14674717, 15196008]; 5-O-phosphono-alpha-D-ribofuranosyl diphosphate, 5-aminoimidazole-4-carboxamide, AICA ribonucleotide, adenine, guanine, guanosine 5'-monophosphate.
- ATAD1 controls production of ADP, phosphoric acid.
- ATIC controls production of 10-formyltetrahydrofolic acid, 5,6,7,8-tetrahydrofolic acid, 5-formamido-1-(5-phospho-D-ribosyl)imidazole-4-carboxamide, AICA ribonucleotide, IMP.
- DGUOK controls production of 2'-deoxyguanosine, 2'-deoxyguanosine 5'-monophosphate.
- ENTPD5 controls production of ADP, dATP, guanosine 5'-monophosphate, water; adenosine 5'-monophosphate [PMID 8955160, 9676430].
- ENTPD8 controls production of GDP, IDP, IMP, phosphate(3-).
- GART controls production of 5'-Phosphoribosyl-N-formylglycinamide, 5,6,7,8-tetrahydrofolic acid, 5-amino-1-(5-phospho-D-ribosyl)imidazole, N(1)-(5-phospho-D-ribosyl)glycinamide.
- GDA controls production of ammonia; 9H-xanthine [PMID 2372926, 3966794, 10075721, 19470646].
- GMPR controls production of IMP, ammonia, guanosine 5'-monophosphate.
- GMPS controls production of adenosine 5'-monophosphate [PMID 4073493]; 6-Thioguanosine monophosphate, guanosine 5'-monophosphate.
- GNAS controls production of 3',5'-cyclic AMP [PMID 11895442, 12724320, 15598656]; diphosphate(4-).
- Each of GUCY1A2, GUCY1B1 controls production of 2',3'-cyclic GMP.
- GUK1 controls production of 2'-deoxyguanosine 5'-monophosphate, ADP, GDP, dGDP, guanosine 5'-monophosphate.
- HPRT1 controls production of 5'-xanthylic acid, 5-O-phosphono-alpha-D-ribofuranosyl diphosphate, 9-(5-phosphoribofuranosyl)-6-mercaptopurine, 9H-xanthine, IMP, guanine, guanosine 5'-monophosphate, hypoxanthine.
- IMPDH1 controls production of 5'-xanthylic acid, Thioxanthine monophosphate.
- ITPA controls production of IMP, guanosine 5'-monophosphate.
- NME6 controls production of ADP, ATP, GDP, GTP, IDP, ITP, dADP, dATP, dGTP.
- NT5C2 controls production of 2'-deoxyadenosine 5'-monophosphate, 2'-deoxyguanosine 5'-monophosphate; guanosine [PMID 2157703, 2848805, 8450671, 10681516, 10766785, 11083867 and 2 more]; 2'-deoxyguanosine [PMID 2157703, 2848805, 10681516, 10766785, 10899995, 11083867 and 2 more]; 2'-deoxyadenosine [PMID 8450671]; inosine [PMID 1383219, 2157703, 2159925, 2549385, 2848805, 10681516 and 7 more]; xanthosine [PMID 2848805, 15699053].
- Each of NUDT2, PDE10A controls production of guanosine 5'-monophosphate.
- NUDT5 controls production of adenosine 5'-monophosphate [PMID 10567213, 10722730, 12717453]; D-ribofuranose 5-phosphate.
- PAICS controls production of 5-amino-1-(5-phospho-D-ribosyl)imidazole, 5-amino-1-(5-phospho-D-ribosyl)imidazole-4-carboxylic acid, L-aspartic acid, SAICAR.
- PDE4D controls production of adenosine 5'-monophosphate [PMID 8884271, 9210593, 9419816, 10725373, 10872825, 10906126 and 13 more].
- PFAS controls production of 2-formamido-N(1)-(5-phospho-D-ribosyl)acetamidine, L-glutamic acid.
- PNP controls production of guanine [PMID 114517, 2104852, 3029074, 6087295, 6771276, 9305963 and 1 more]; 2-deoxy-D-ribofuranose 1-phosphate, alpha-D-ribose 1-phosphate; 2'-deoxyadenosine, 2'-deoxyguanosine, adenine, adenosine, guanosine, xanthosine [PMID 6087295, 9305963]; hypoxanthine [PMID 114517, 2104852, 3029074, 6087295, 6771276, 9305963 and 2 more]; 2'-deoxyinosine, inosine [PMID 6087295, 9305963, 14706628]; 9H-xanthine [PMID 6087295, 9305963, 12180982].
- PPAT controls production of 5-O-phosphono-alpha-D-ribofuranosyl diphosphate, 5-phospho-beta-D-ribosylamine, L-glutamic acid, L-glutamine.
- PRPS1L1 controls production of 5-O-phosphono-alpha-D-ribofuranosyl diphosphate, ATP, D-ribofuranose 5-phosphate, adenosine 5'-monophosphate.
- Each of RRM1, RRM2 controls production of dADP, dGDP.
- TPMT controls production of 6-Methylthiopurine 5'-monophosphate ribonucleotide, 6-methylthioinosine, S-adenosyl-L-homocysteine; 6-methylthiopurine [PMID 657528, 2585022, 2758725, 4304985, 10331075, 11479220 and 8 more].
- XDH controls production of hydrogen peroxide [PMID 6094556, 8670112, 12637268, 17301077, 18538891, 18538892 and 1 more]; 9H-xanthine [PMID 2610112, 8670112, 17301077, 18538891, 18538892, 23203137]; 7,9-dihydro-1H-purine-2,6,8(3H)-trione [PMID 6094556, 8670112, 9091892, 12637268, 17301077, 19158351 and 2 more]; 6-Thiourate [PMID 8670112, 17301077, 24824603, 33929082].
- Each of 5'-Phosphoribosyl-N-formylglycinamide, Thioxanthine monophosphate reacts with L-glutamine.
- water reacts with ADP, ATP, GDP, GTP.
- S-adenosyl-L-methionine reacts with 6-Thioguanosine monophosphate, 9-(5-phosphoribofuranosyl)-6-mercaptopurine, purine-6-thiol.
- ATP reacts with D-ribofuranose 5-phosphate, GDP.
- glycine reacts with 5-phospho-beta-D-ribosylamine.
- 10-formyltetrahydrofolic acid reacts with AICA ribonucleotide, N(1)-(5-phospho-D-ribosyl)glycinamide.
- 5'-xanthylic acid reacts with ammonia, diphosphate(4-).
- Each of N(6)-(1,2-dicarboxyethyl)-AMP, adenosine, guanosine, 2'-deoxyguanosine, inosine, xanthosine reacts with phosphate(3-).
- Each of GTP, ITP, 2'-deoxyguanosine 5'-monophosphate, dATP reacts with ADP.
- L-glutamic acid reacts with 5-phospho-beta-D-ribosylamine, diphosphate(4-).
- adenosine 5'-monophosphate reacts with 5-O-phosphono-alpha-D-ribofuranosyl diphosphate, diphosphate(4-), fumaric acid, phosphoric acid.
- ammonia reacts with 2'-deoxyinosine, IMP.
- dADP reacts with ADP, phosphate(3-).
- guanine reacts with 2-deoxy-D-ribofuranose 1-phosphate, 5-O-phosphono-alpha-D-ribofuranosyl diphosphate, alpha-D-ribose 1-phosphate.
- alpha-D-ribose 1-phosphate reacts with 9H-xanthine, adenine, hypoxanthine.
- carbon dioxide reacts with 5-amino-1-(5-phospho-D-ribosyl)imidazole.
- adenine reacts with 2-deoxy-D-ribofuranose 1-phosphate, 5-O-phosphono-alpha-D-ribofuranosyl diphosphate.
- ADP reacts with 6-methylthioinosine, GDP, SAICAR, dGDP.
- L-aspartic acid reacts with 5-amino-1-(5-phospho-D-ribosyl)imidazole-4-carboxylic acid, IMP.
- 5-O-phosphono-alpha-D-ribofuranosyl diphosphate reacts with 5-aminoimidazole-4-carboxamide, 9H-xanthine, L-glutamine, hypoxanthine, purine-6-thiol.
- Each of IMP, guanosine 5'-monophosphate reacts with diphosphate(4-).
- 2'-deoxyadenosine reacts with phosphate(3-), phosphoric acid.
- hypoxanthine reacts with 2-deoxy-D-ribofuranose 1-phosphate.
- fumaric acid reacts with AICA ribonucleotide.
- SAICAR reacts with phosphoric acid.
- diphosphate(4-) reacts with 5-phospho-beta-D-ribosylamine, AICA ribonucleotide.
- phosphate(3-) reacts with 2'-deoxyinosine.
- 5-formamido-1-(5-phospho-D-ribosyl)imidazole-4-carboxamide reacts with 5,6,7,8-tetrahydrofolic acid.
- SLC28A2 controls transport of the chemical purine-6-thiol; sodium(1+) [PMID 9435697, 9647364, 10455109, 16265592, 16530731, 17412768 and 4 more].
- SLC28A3 controls transport of the chemical purine-6-thiol; sodium(1+) [PMID 9647364, 11032837, 16265592, 16530731, 17412768, 17996297 and 3 more].
- SLC29A1 controls transport of the chemical purine-6-thiol, sodium(1+).
- SLC29A2 controls transport of the chemical purine-6-thiol.
- Found in complexes with one another: GUCY1A2, GUCY1B1 [PMID 1683630, 2466984, 14681455, 23505436].
- Found in complexes with one another: RRM1, RRM2 [PMID 14681455, 18997010, 24600515].

Genes (49): ADA, ADCY2, ADK, ADSL, ADSS1, ADSS2, AK1, AMPD1, AOX1, APRT, ATAD1, ATIC, DGUOK, ENTPD5, ENTPD8, GART, GDA, GMPR, GMPS, GNAS, GUCY1A2, GUCY1B1, GUK1, HPRT1, IMPDH1, ITPA, NME6, NT5C2, NUDT2, NUDT5, PAICS, PDE10A, PDE4D, PFAS, PNP, PPAT, PRKAR1A, PRKAR1B, PRKAR2A, PRKAR2B, PRPS1L1, RRM1, RRM2, SLC28A2, SLC28A3, SLC29A1, SLC29A2, TPMT, XDH
Small molecules (75): 1-Methyl-4-nitroimidazole; 10-formyltetrahydrofolic acid; 2',3'-cyclic GMP; 2'-deoxyadenosine; 2'-deoxyadenosine 5'-monophosphate; 2'-deoxyguanosine; 2'-deoxyguanosine 5'-monophosphate; 2'-deoxyinosine; 2-deoxy-D-ribofuranose 1-phosphate; 2-formamido-N(1)-(5-phospho-D-ribosyl)acetamidine; 3',5'-cyclic AMP; 5'-Phosphoribosyl-N-formylglycinamide; 5'-xanthylic acid; 5,6,7,8-tetrahydrofolic acid; 5-O-phosphono-alpha-D-ribofuranosyl diphosphate; 5-amino-1-(5-phospho-D-ribosyl)imidazole; 5-amino-1-(5-phospho-D-ribosyl)imidazole-4-carboxylic acid; 5-aminoimidazole-4-carboxamide; 5-formamido-1-(5-phospho-D-ribosyl)imidazole-4-carboxamide; 5-phospho-beta-D-ribosylamine; 6-Methylthiopurine 5'-monophosphate ribonucleotide; 6-Thioguanosine monophosphate; 6-Thiourate; 6-methylthioinosine; 6-methylthiopurine; 7,9-dihydro-1H-purine-2,6,8(3H)-trione; 8-Hydroxythioguanine; 9-(5-phosphoribofuranosyl)-6-mercaptopurine; 9H-xanthine; ADP; ADP-D-ribose; AICA ribonucleotide; ATP; D-ribofuranose 5-phosphate; GDP; GTP; IDP; IMP; ITP; L-aspartic acid; L-glutamic acid; L-glutamine; N(1)-(5-phospho-D-ribosyl)glycinamide; N(6)-(1,2-dicarboxyethyl)-AMP; P(1),P(4)-bis(5'-guanosyl) tetraphosphate; S-adenosyl-L-homocysteine; S-adenosyl-L-methionine; SAICAR; Thioxanthine monophosphate; adenine; adenosine; adenosine 5'-monophosphate; alpha-D-ribose 1-phosphate; ammonia; azathioprine; carbon dioxide; dADP; dATP; dGDP; dGTP; diphosphate(4-); fumaric acid; glycine; guanine; guanosine; guanosine 5'-monophosphate; hydrogen peroxide; hypoxanthine; inosine; phosphate(3-); phosphoric acid; purine-6-thiol; sodium(1+); water; xanthosine